# iron-regulated surface determinant protein A
KEGG ortholog K14193
Symbol: isdA

Pathways
  Staphylococcus aureus infection (map05150)

Functional classification
  KEGG Orthology (KO) > Brite Hierarchies > Protein families: signaling and cellular processes > Transporters
  Transporters > ABC transporters, prokaryotic type > Metallic cation, iron-siderophore and vitamin B12 transporters > Heme transporter

Cross-references
  COG: COG5386
  TC: 9.A.39.1.3

References
  Clarke SR et al. Identification of in vivo-expressed antigens of Staphylococcus aureus and their use in vaccinations for protection against nasal carriage. J Infect Dis 193:1098-108 (2006) PMID:16544250
  Corrigan RM et al. Surface proteins that promote adherence of Staphylococcus aureus to human desquamated nasal epithelial cells. BMC Microbiol 9:22 (2009) PMID:19183486
  Clarke SR and Foster SJ. IsdA protects Staphylococcus aureus against the bactericidal protease activity of apolactoferrin. Infect Immun 76:1518-26 (2008) PMID:18227165
